mRNA splicing

Organism: multiple species (generic pathway)
Source: PANTHER Pathway P00058

Protein-coding genes contain introns which must be removed from pre-mRNAs to produce mRNAs for translation into proteins. Introns contain conserved splicing signals which ensure fidelity of splicing. Introns are removed in a large complex. The major splicing components are the U1, U2, U4/U6 and U5snRNPs (small nuclear ribonucleoprotein particles).
Medline=11607023
Medline=14681577
Medline=8266100
Medline=8791582
OMIM=1411506
PMID: 11607023
PMID: 14681577
PMID: 8266100
PMID: 8791582

Steps (the source gives no order; links and order are inferred where one step's product is used by another):

(1) Heterodimer association
Reaction: U2AF35 + U2AF65 → Complex (U2AF35/U2AF65)
Where:
  U2AF35: family of Mus musculus Zrsr2-ps1; Rattus norvegicus Zrsr2-ps1
  U2AF65: family of Homo sapiens ZRSR2P1, ZRSR2; Pan troglodytes ZRSR2, H2QRB8
  Complex (U2AF35/U2AF65) = complex of U2AF65, U2AF35
Leads to: step 2

(2) State transition
Reaction: Complex (U2AF35/U2AF65) + Complex (Exon-1/intron/Exon-2) {form 1} → Complex (Exon-1/intron/Exon-2) {form 3}
Where:
  Complex (Exon-1/intron/Exon-2) {form 1} = complex of Exon-2 (RNA), intron (RNA), Exon-1 (RNA)
  Complex (Exon-1/intron/Exon-2) {form 3} = complex of Complex (U2AF35/U2AF65), Exon-2 (RNA), Exon-1 (RNA), intron (RNA)
Leads to: step 3

(3) State transition
Reaction: U1 + Complex (Exon-1/intron/Exon-2) {form 3} → Complex (Exon-1/intron/Exon-2) {form 4}
Where:
  U1: family of Homo sapiens SNRPA; Arabidopsis thaliana U1A; Mus musculus Snrpa; Rattus norvegicus Snrpa
  Complex (Exon-1/intron/Exon-2) {form 4} = complex of Complex (U2AF35/U2AF65), Exon-2 (RNA), intron (RNA), Exon-1 (RNA), U1
Leads to: step 4

(4) State transition
Reaction: Complex (Exon-1/intron/Exon-2) {form 4} + U2 → Complex (Exon-1/intron/Exon-2) {form 2}
Where:
  U2: family of Homo sapiens SNRPB2; Arabidopsis thaliana U2B''; Bos taurus SNRPB2; Canis lupus familiaris SNRPB2; Drosophila melanogaster snf; Gallus gallus SNRPB2; Macaca mulatta SNRPB2; Mus musculus Snrpb2; Pan troglodytes SNRPB2; Rattus norvegicus Snrpb2
  Complex (Exon-1/intron/Exon-2) {form 2} = complex of Exon-2 (RNA), U2, Complex (U2AF35/U2AF65), Exon-1 (RNA), U1, intron (RNA)
Leads to: step 5

(5) Heterodimer association
Reaction: Complex (U4/U6/ U5) + Complex (Exon-1/intron/Exon-2) {form 2} → Complex(U6/U4/U2/U5/U1)
Where:
  Complex (U4/U6/ U5) = complex of U4, U6, U5
  U4: family of Homo sapiens PRPF3; Bos taurus PRPF3; Caenorhabditis briggsae A0AAE9E3R3; Caenorhabditis elegans prp-4; Macaca mulatta PRPF3; Monodelphis domestica PRPF3; Mus musculus Prpf3; Neurospora crassa OR74A NCU01637; Pan troglodytes PRPF3; Rattus norvegicus Prpf3; Saccharomyces cerevisiae S288C PRP4, PRP3; Schizosaccharomyces pombe 972h- prp19, prp3
  U6: family of Homo sapiens PRPF3; Bos taurus PRPF3; Macaca mulatta PRPF3; Monodelphis domestica PRPF3; Mus musculus Prpf3; Pan troglodytes PRPF3; Rattus norvegicus Prpf3; Saccharomyces cerevisiae S288C PRP4, PRP3; Schizosaccharomyces pombe 972h- prp3
  U5: family of Homo sapiens SNRNP40; Bos taurus SNRNP40; Canis lupus familiaris SNRNP40; Macaca mulatta SNRNP40; Monodelphis domestica SNRNP40; Mus musculus Snrnp40
  Complex(U6/U4/U2/U5/U1) = complex of U6, Exon-1 (RNA), U2, Exon-2 (RNA), U5, U1, intron (RNA), Complex (U2AF35/U2AF65), U4
Leads to: step 6

(6) State transition
Reaction: Complex(U6/U4/U2/U5/U1) → U4 + U1 + Complex(U5/U2/U6)
Where:
  Complex(U5/U2/U6) = complex of U6, intron (RNA), Complex (U2AF35/U2AF65), Exon-2 (RNA), Exon-1 (RNA), U5, U2
Leads to: step 9, step 7, step 3

(7) Heterodimer association
Reaction: U4 + U6 → Complex (U6/U4)
Where:
  Complex (U6/U4) = complex of U6, U4
Leads to: step 8

(8) Heterodimer association
Reaction: Complex (U6/U4) + U5 → Complex (U4/U6/ U5)
Leads to: step 5

(9) State transition
Reaction: Complex(U5/U2/U6) → Complex(Exon-2/Exon-1) + Complex(intron/U2/U5/U6)
Where:
  Complex(Exon-2/Exon-1) = complex of Exon-2 (RNA), Exon-1 (RNA)
  Complex(intron/U2/U5/U6) = complex of intron (RNA), U2, Complex (U2AF35/U2AF65), U6, U5

Members (6): PRPF3, SNRNP40, SNRPA, SNRPB2, ZRSR2, ZRSR2P1